Organism: Arabidopsis thaliana (Mouse-ear cress)

Sub-pathway: pyridoxal 5'-phosphate from pyridoxal
Step 1 of 1: Pyridoxal kinase, gene PK (At5g37850), UniProt Q8W1X2, EC 2.7.1.35
  pyridoxal + ATP = pyridoxal 5'-phosphate + ADP + H(+) [RHEA:10224] PMID:12244454
  Cofactors: Zn(2+)
  Evidence for the pathway: experimental (PMID:12244454)

Sub-pathway: pyridoxal 5'-phosphate from pyridoxamine 5'-phosphate
Step 1 of 1: Pyridoxine/pyridoxamine 5'-phosphate oxidase 1, chloroplastic, gene PPOX1 (At5g49970), UniProt Q9LTX3, EC 1.4.3.5, 5.1.99.6
  pyridoxamine 5'-phosphate + O2 + H2O = pyridoxal 5'-phosphate + H2O2 + NH4(+) [RHEA:15817] PMID:17224143, PMID:17873088
  pyridoxine 5'-phosphate + O2 = pyridoxal 5'-phosphate + H2O2 [RHEA:15149]
  (6R)-NADHX = (6S)-NADHX [RHEA:32215]
  (6R)-NADPHX = (6S)-NADPHX [RHEA:32227]
  Cofactors: FMN, K(+)
  Location: Plastid, chloroplast
  Function: Catalyzes the oxidation of either pyridoxine 5'-phosphate (PNP) or pyridoxamine 5'-phosphate (PMP) into pyridoxal 5'-phosphate (PLP). Involved in the PLP salvage pathway. Has a higher preference for PNP over PMP. May also catalyze the epimerization of the S- and R-forms of NAD(P)HX, a damaged form of NAD(P)H that is a result of enzymatic or heat-dependent hydration. This is a prerequisite for the S-specific NAD(P)H-hydrate dehydratase to allow the repair of both epimers of NAD(P)HX.
Step 1 of 1: Pyridoxine/pyridoxamine 5'-phosphate oxidase 2, gene PPOX2 (At2g46580), UniProt Q9ZPY1, EC 1.4.3.5
  pyridoxamine 5'-phosphate + O2 + H2O = pyridoxal 5'-phosphate + H2O2 + NH4(+) [RHEA:15817]
  pyridoxine 5'-phosphate + O2 = pyridoxal 5'-phosphate + H2O2 [RHEA:15149]
  Cofactors: FMN

Sub-pathway: pyridoxal 5'-phosphate from pyridoxine 5'-phosphate
Step 1 of 1: Pyridoxine/pyridoxamine 5'-phosphate oxidase 1, chloroplastic, gene PPOX1 (At5g49970), UniProt Q9LTX3, EC 1.4.3.5, 5.1.99.6
  pyridoxamine 5'-phosphate + O2 + H2O = pyridoxal 5'-phosphate + H2O2 + NH4(+) [RHEA:15817] PMID:17224143, PMID:17873088
  pyridoxine 5'-phosphate + O2 = pyridoxal 5'-phosphate + H2O2 [RHEA:15149]
  (6R)-NADHX = (6S)-NADHX [RHEA:32215]
  (6R)-NADPHX = (6S)-NADPHX [RHEA:32227]
  Cofactors: FMN, K(+)
  Location: Plastid, chloroplast
  Function: Catalyzes the oxidation of either pyridoxine 5'-phosphate (PNP) or pyridoxamine 5'-phosphate (PMP) into pyridoxal 5'-phosphate (PLP). Involved in the PLP salvage pathway. Has a higher preference for PNP over PMP. May also catalyze the epimerization of the S- and R-forms of NAD(P)HX, a damaged form of NAD(P)H that is a result of enzymatic or heat-dependent hydration. This is a prerequisite for the S-specific NAD(P)H-hydrate dehydratase to allow the repair of both epimers of NAD(P)HX.
Step 1 of 1: Pyridoxine/pyridoxamine 5'-phosphate oxidase 2, gene PPOX2 (At2g46580), UniProt Q9ZPY1, EC 1.4.3.5
  pyridoxamine 5'-phosphate + O2 + H2O = pyridoxal 5'-phosphate + H2O2 + NH4(+) [RHEA:15817]
  pyridoxine 5'-phosphate + O2 = pyridoxal 5'-phosphate + H2O2 [RHEA:15149]
  Cofactors: FMN

Pathway: pyridoxal 5'-phosphate salvage (cofactor metabolism) in Arabidopsis thaliana (Mouse-ear cress).
